Functional Analysis of Sterol O-Acyltransferase Involved in the Biosynthetic Pathway of Pachymic Acid in Wolfiporia cocos
Functional Analysis of Sterol O-Acyltransferase Involved in the Biosynthetic Pathway of Pachymic Acid in Wolfiporia cocos. Wenjun Zhu, et al. Molecules. 2022 Jan;27(1):143. PMC8746942, F1

The putative biosynthetic pathway from lanostane to pachymic acid in W. cocos. CYPs: cytochrome P450 family protein; SMT: sterol C-24 methyltransferase; WcSOAT: W. cocos sterol O-acyltransferase.
